CCDC116 (Homo sapiens): relations recorded in Comparative Toxicogenomics Database

CCDC116 is affected by 15-acetyldeoxynivalenol [PMID 23792671]; Resveratrol [PMID 23557933]; benzo[a]pyrene [PMID 22316170, 27901495]; copper(II) sulfate [PMID 19549813]; phenobarbital [PMID 19084549]; sodium arsenite [PMID 29301061]; valproic acid [PMID 29154799].